Lactose synthesis pathway in porcine mammary gland
Recent progress of porcine milk components and mammary gland function. Shihai Zhang, et al. J Anim Sci Biotechnol. 2018;9:77. PMC6196465, Fig. 2

Lactose synthesis pathway in porcine mammary gland. Note: Glucose is taken up by the porcine mammary gland through membrane glucose transporters (possibly GLUT1). In the cytoplasm, after glucose is converted into glucose-6-phosphate, it will be further converted into UDP-galactose by a series of enzymes: PGM, UGP2, GALT, and GALE. Subsequently, glucose and UDP-galactose in the cytoplasm is transported into the Golgi bodies by GLUT1 (possibly) and SLC35A2, respectively. Finally, glucose and UDP-galactose are synthesized into lactose by LALBA and B4GALT1 in the Golgi bodies. After the initation of lactation, mRNA of enzymes is increased 2-fold or more are shown in light purple; those increasing 1.5-to1.9-fold are colored light red, and those expression increase or decrease less than 1.5-fold are shown in light gray. Abbreviation: GLUT1, glucose transporter-1; PGM, phosphoglycerate mutase; UGP2: UDP-glucose pyrophosphorylase 2; GALT, galactose-1-phosphate uridyltransferase; GALE, e UDP-glucose 4-epimerase gene; LALBA, alpha-lactalbumin gene; β-1,4-galactosyltransferase

Candidate Homo sapiens genes, from OCR of the figure and alias matching: HK2, HK1, PGM1, UGP2, LALBA, GALT, GALE, B4GALT1
